Pathway figure: DEGs mapped to the cysteine and methionine metabolism pathway in shoots
Paper: Growth, physiological and transcriptomic analysis of the perennial ryegrass Lolium perenne in response to saline stress. Hai-Shun Xu, et al. R Soc Open Sci. 2020 Jul;7(7):200637. PMC7428229, F7
Text mining of the figure suggests these Homo sapiens genes: SMS, MRI1, APIP, ADI1

Caption: DEGs mapped to the cysteine and methionine metabolism pathway in shoots. Red, upregulated with the control; green, downregulated with the control; SMS, spermine synthase; MTK, methylthioribose kinase 1; MRI1, methylthioribose-1-phosphate isomerase; APIP, methylthioribulose-1-phosphate dehydratase; ADI1, 1,2-dihydroxy-3-keto-5-methylthiopentene dioxygenase 2; NAAT, nicotianamine aminotransferase; MGL, methionine gamma-lyase.
